C1y-C4a:C1z-*:C1y+O7a-C1y+O4a; C1z-C8y:C1y-*:C1x+C2y+C8y-C1x+C8y+C8y; N2x-N4x:*-*:C2y+C8y-C8y+C8y; O7a-O4a:C7a-*:C1y-C4a
KEGG reaction class RC01648 (atom-type changes at the reaction centre, the different atoms and the matched atoms)

## Substrate-product pairs
* 16-Epivellosimine / Vinorine

## Reactions
* Acetyl-CoA + 16-Epivellosimine <=> CoA + Vinorine (R05876)

## Pathways
* Indole alkaloid biosynthesis (rn00901)
* Metabolic pathways (rn01100)
* Biosynthesis of secondary metabolites (rn01110)

## Orthologs
* vinorine synthase [EC:2.3.1.160] (K12694)
